Curated chemical-gene interactions, Comparative Toxicogenomics Database
Organism: Mus musculus

The compound results in increased expression of mRNA:
- Cyp17a1, Cyp19a1, Esr2, Hsd3b1, Nobox (PMID 21722721)
- Cyp51 (PMID 29337257)

The compound results in increased expression of protein:
- Cyp17a1, Cyp19a1, Nobox (PMID 21722721)

Interactions in context:
- [the compound co-treated with acephate] affects the expression of CYP1A1 protein (PMID 17686559)
- [the compound co-treated with vinclozolin] affects the expression of CYP1A1 protein (PMID 17686559)
- [the compound co-treated with vinclozolin co-treated with acephate] affects the expression of CYP1A1 protein (PMID 17686559)
- [the compound co-treated with acephate] affects the expression of CYP1A2 protein (PMID 17686559)
- [the compound co-treated with vinclozolin] affects the expression of CYP1A2 protein (PMID 17686559)
- [the compound co-treated with vinclozolin co-treated with acephate] affects the expression of CYP1A2 protein (PMID 17686559)
- [the compound co-treated with acephate] affects the expression of CYP2B1 protein (PMID 17686559)
- [the compound co-treated with vinclozolin] affects the expression of CYP2B1 protein (PMID 17686559)
- [the compound co-treated with vinclozolin co-treated with acephate] affects the expression of CYP2B1 protein (PMID 17686559)
- [the compound co-treated with acephate] affects the expression of CYP2B2 protein (PMID 17686559)
- [the compound co-treated with vinclozolin] affects the expression of CYP2B2 protein (PMID 17686559)
- [the compound co-treated with vinclozolin co-treated with acephate] affects the expression of CYP2B2 protein (PMID 17686559)
- [the compound co-treated with acephate] affects the expression of CYP2E1 protein (PMID 17686559)
- [the compound co-treated with vinclozolin] affects the expression of CYP2E1 protein (PMID 17686559)
- [the compound co-treated with vinclozolin co-treated with acephate] affects the expression of CYP2E1 protein (PMID 17686559)
- [the compound co-treated with acephate] affects the expression of CYP3A2 protein (PMID 17686559)
- [the compound co-treated with vinclozolin] affects the expression of CYP3A2 protein (PMID 17686559)
- [the compound co-treated with vinclozolin co-treated with acephate] affects the expression of CYP3A2 protein (PMID 17686559)
- the compound binds to and results in increased activity of NR1I2 protein (PMID 21115097, 33049310)
- the compound binds to and results in increased activity of PPARG protein (PMID 33049310)

Effects on cell and tissue processes:
- the compound results in decreased cardiac muscle cell differentiation, in Embryonic Stem Cells, Cells, Cultured (PMID 29337257)

Compound: fenarimol (MeSH C033789)
